alpha-D-Mannose (cpd19009) in ModelSEED biochemistry

formula C6H12O6, charge 0, mass 180.0; SMILES OC[C@H]1O[C@H](O)[C@@H](O)[C@@H](O)[C@@H]1O; InChIKey WQZGKKKJIJFFOK-PQMKYFCFSA-N

Synonyms: WURCS=2.0/1,1,0/[a1122h-1a_1-5]/1/; alpha-D-Man; alpha-D-mannopyranose

KEGG C00936; MetaCyc CPD-13559; ChEBI 28729

Formed in:
- H2O + Dolichyl phosphate D-mannose <=> H+ + Dolichyl phosphate + alpha-D-Mannose (rxn15177, EC 3.1.4.49)
- H2O + Epimelibiose <=> alpha-D-Galactose + alpha-D-Mannose (rxn15179, EC 3.2.1.22)
- H2O + 1,4-beta-D-Mannan <=> 2 alpha-D-Mannose (rxn15183, EC 3.2.1.25)
- O2 + D-Mannitol => H2O2 + alpha-D-Mannose (rxn15547, EC 1.1.3.40)
- NAD + D-Mannitol <=> NADH + H+ + alpha-D-Mannose (rxn15658, EC 1.1.1.255)
- H2O + beta-D-Mannoside <=> ROH + alpha-D-Mannose (rxn15766, EC 3.2.1.25)
- H2O + 16-alpha-D-Mannosyloligosaccharides <=> alpha-D-Mannose + alpha1,6-D mannobiose (rxn17893, EC 3.2.1.101)
- 2 H2O + Mannosyl5-N-acetyl-glucosamine2-R <=> 2 alpha-D-Mannose + Mannosyl3-N-acetyl-glucosamine2-R (rxn17902, EC 3.2.1.114)
- H2O + Alpha-D-Mannosides <=> alpha-D-Mannose + RH (rxn17951, EC 3.2.1.24)
- H2O [inside] + ATP [inside] + alpha-D-Mannose [outside] => ADP [inside] + Phosphate [inside] + H+ [inside] + alpha-D-Mannose [inside] (rxn18410, EC 3.6.3.17)
- H2O => alpha-D-Mannose (rxn35562, EC 3.2.1.137)
- H2O + Alpha-D-Mannosides <=> Alcohol + alpha-D-Mannose (rxn41279, EC 3.2.1.24)
- 8 H2O + alpha-D-Man-(1->2)-alpha-D-Man-(1->2)-alpha-D-Man-(1->3)-[alpha-D-Man-(1->2)-alpha-D-Man-(1->3)-[alpha-D-Man-(1->2)-alpha-D-Man-(1->6)]-alpha-D-Man-(1->6)]-beta-D-Man-(1->4)-beta-D-GlcNAc-(1->4)-alpha-D-glucosaminylamine => 8 alpha-D-Mannose + beta-1,4-D-mannopyranosyl-beta-1,4-N-acetyl-D-glucosaminyl-beta-1,4-N-acetyl-D-glucosaminylamine (rxn42072)
- 2 H2O + Man5-GlcNAc3-Xyl-Proteins <=> 2 alpha-D-Mannose + Man3-GlcNAc3-Xyl-Proteins (rxn43284, EC 3.2.1.114)
- 2 H2O + Mannosyl5-N-acetyl-glucosamine2-R <=> 2 alpha-D-Mannose + 2-N-linked-Glycan (rxn43478)
- H2O + beta-1,2-D-mannotriose <=> alpha-D-Mannose + CPD-18909 (rxn43596, EC 3.2.1.197)
- H2O + alpha-Mannosylglycerate <=> Glycerate + alpha-D-Mannose (rxn45883, EC 3.2.1.M20)
- H2O + CPD-18909 <=> 2 alpha-D-Mannose (rxn45968)
- 2 H2O + N(4)-{beta-D-GlcNAc-(1->2)-alpha-D-Man-(1->3)-[alpha-D-Man-(1->3)-[alpha-D-Man-(1->6)]-alpha-D-Man-(1->6)]-beta-D-Man-(1->4)-beta-D-GlcNAc-(1->4)-beta-D-GlcNAc}-L-asparaginyl-[protein] <=> 2 alpha-D-Mannose + N(4)-{beta-D-GlcNAc-(1->2)-alpha-D-Man-(1->3)-[alpha-D-Man-(1->6)]-beta-D-Man-(1->4)-beta-D-GlcNAc-(1->4)-beta-D-GlcNAc}-L-asparaginyl-[protein] (rxn54017)
Consumed in:
- alpha-D-Mannose <=> D-Fructose (rxn15085, EC 5.3.1.7)
- ATP + alpha-D-Mannose <=> ADP + H+ + D-mannose-6-phosphate (rxn15173, EC 2.7.1.1)
- ITP + alpha-D-Mannose <=> H+ + IDP + D-mannose-6-phosphate (rxn15175, EC 2.7.1.1)
- dATP + alpha-D-Mannose <=> H+ + dADP + D-mannose-6-phosphate (rxn15180, EC 2.7.1.1)
- Protein N-pros-phosphohistidine + alpha-D-Mannose <=> D-mannose-6-phosphate + Protein histidine (rxn15350, EC 2.7.1.69)
- Acyl phosphate + alpha-D-Mannose <=> Carboxylic acid + D-mannose-6-phosphate (rxn15731, EC 2.7.1.61)
- ATP + alpha-D-Mannose <=> ADP + H+ + D-Hexose 6-phosphate (rxn36738, EC 2.7.1.1)
- H+ [inside] + alpha-D-Mannose [outside] + PTSH-PHOSPHORYLATED [inside] <=> D-mannose-6-phosphate [inside] + Protein-Histidines [inside] (rxn47830)